ATP + dIDP = ADP + dITP ( Purine nucleotides and Nucleosides metabolism )
Source: INOH, through Pathway Commons. Organism: Homo sapiens.
Genes (7): NME1, NME2, NME3, NME4, NME5, NME6, NME7
Small molecules (4): 2'-deoxyinosine-5'-diphosphate; ADP; ATP; dITP
These relations were computed from reaction records, so a cited paper may support only one of the underlying steps. Where INOH names a whole class, such as kinases, every member is listed, tested or not.

Relations between its molecules:
dITP is consumed under control of NME1, NME2, NME3, NME4, NME5, NME6, NME7.
2'-deoxyinosine-5'-diphosphate is consumed under control of NME1, NME2, NME3, NME6 [PMID 7050910]; NME4 [PMID 9099850]; NME5, NME7.
dITP is used to produce 2'-deoxyinosine-5'-diphosphate, ATP.
2'-deoxyinosine-5'-diphosphate is used to produce dITP.
Each of NME1, NME2, NME3, NME6 controls production of dITP; 2'-deoxyinosine-5'-diphosphate [PMID 7050910].
NME4 controls production of dITP; 2'-deoxyinosine-5'-diphosphate [PMID 9099850].
Each of NME5, NME7 controls production of 2'-deoxyinosine-5'-diphosphate, dITP.
ADP reacts with dITP.